Relations of Homo sapiens CYP4Z2P in Comparative Toxicogenomics Database, through Pathway Commons

CYP4Z2P is affected by Aflatoxin B2 alpha [PMID 30157460]; aflatoxin B1 [PMID 27153756]; benzo[a]pyrene [PMID 22178795]; cadmium dichloride [PMID 26472689]; fragrance [PMID 24768652].